Reaction: Deoxynucleoside triphosphate + DNA <-> Diphosphate + DNA (SABIO-RK)

Bacillus subtilis: DNA-directed DNA polymerase (EC 2.7.7.7). Source: Inhibitors of DNA polymerase III as novel antimicrobial agents against gram-positive eubacteria (PMID 10428923).
  DNA + Deoxynucleoside triphosphate => Diphosphate + DNA; inhibited by 6-([3,4-Trimethylene]anilino)uracil; rate law Inhibition; recombinant; 30 °C; Ki(6-([3,4-Trimethylene]anilino)uracil) 1.2e-06 M
  DNA + Deoxynucleoside triphosphate => Diphosphate + DNA; inhibited by 3-Methyl-6-([3,4-trimethylene]anilino)uracil; rate law Inhibition; recombinant; 30 °C; Ki(3-Methyl-6-([3,4-trimethylene]anilino)uracil) 1.34e-06 M
  DNA + Deoxynucleoside triphosphate => DNA + Diphosphate; inhibited by 3-Ethyl-6-([3,4-trimethylene]anilino)uracil; rate law Inhibition; recombinant; 30 °C; Ki(3-Ethyl-6-([3,4-trimethylene]anilino)uracil) 3.1e-07 M
  Deoxynucleoside triphosphate + DNA => Diphosphate + DNA; inhibited by 3-Allyl-6-([3,4-trimethylene]anilino)uracil; rate law Inhibition; recombinant; 30 °C; Ki(3-Allyl-6-([3,4-trimethylene]anilino)uracil) 3.8e-07 M
  Deoxynucleoside triphosphate + DNA => Diphosphate + DNA; inhibited by 3-Propyl-6-([3,4-trimethylene]anilino)uracil; rate law Inhibition; recombinant; 30 °C; Ki(3-Propyl-6-([3,4-trimethylene]anilino)uracil) 3.1e-07 M
  DNA + Deoxynucleoside triphosphate => Diphosphate + DNA; inhibited by 3-Butyl-6-([3,4-trimethylene]anilino)uracil; rate law Inhibition; recombinant; 30 °C; Ki(3-Butyl-6-([3,4-trimethylene]anilino)uracil) 9e-08 M
  DNA + Deoxynucleoside triphosphate => DNA + Diphosphate; inhibited by 3-Hexyl-6-([3,4-trimethylene]anilino)uracil; rate law Inhibition; recombinant; 30 °C; Ki(3-Hexyl-6-([3,4-trimethylene]anilino)uracil) 2.4e-07 M
  DNA + Deoxynucleoside triphosphate => Diphosphate + DNA; inhibited by 3-Benzyl-6-([3,4-trimethylene]anilino)uracil; rate law Inhibition; recombinant; 30 °C; Ki(3-Benzyl-6-([3,4-trimethylene]anilino)uracil) 2.14e-05 M
  Deoxynucleoside triphosphate + DNA => Diphosphate + DNA; inhibited by 6-(3-Ethyl-4-methylanilino)uracil; rate law Inhibition; recombinant; 30 °C; Ki(6-(3-Ethyl-4-methylanilino)uracil) 1e-06 M
  Deoxynucleoside triphosphate + DNA => Diphosphate + DNA; inhibited by 3-Ethyl-6-(3-ethyl-4-methylanilino)uracil; rate law Inhibition; recombinant; 30 °C; Ki(3-Ethyl-6-(3-ethyl-4-methylanilino)uracil) 1.2e-07 M
  DNA + Deoxynucleoside triphosphate => DNA + Diphosphate; inhibited by 3-Allyl-6-(3-ethyl-4-methylanilino)uracil; rate law Inhibition; recombinant; 30 °C; Ki(3-Allyl-6-(3-ethyl-4-methylanilino)uracil) 2.1e-07 M
  DNA + Deoxynucleoside triphosphate => Diphosphate + DNA; inhibited by 3-Hydroxyethyl-6-(3-ethyl-4-methylanilino)uracil; rate law Inhibition; recombinant; 30 °C; Ki(3-Hydroxyethyl-6-(3-ethyl-4-methylanilino)uracil) 5.9e-07 M
  Deoxynucleoside triphosphate + DNA => DNA + Diphosphate; inhibited by 3-Methoxyethyl-6-(3-ethyl-4-methylanilino)uracil; rate law Inhibition; recombinant; 30 °C; Ki(3-Methoxyethyl-6-(3-ethyl-4-methylanilino)uracil) 5.8e-07 M
  Deoxynucleoside triphosphate + DNA => DNA + Diphosphate; inhibited by 3-Hydroxypropyl-6-(3-ethyl-4-methylanilino)uracil; rate law Inhibition; recombinant; 30 °C; Ki(3-Hydroxypropyl-6-(3-ethyl-4-methylanilino)uracil) 7.8e-07 M
  DNA + Deoxynucleoside triphosphate => Diphosphate + DNA; inhibited by 3-Methoxypropyl-6-(3-ethyl-4-methylanilino)uracil; rate law Inhibition; recombinant; 30 °C; Ki(3-Methoxypropyl-6-(3-ethyl-4-methylanilino)uracil) 1e-06 M
Bacteriophage T4: DNA-directed DNA polymerase (EC 2.7.7.7), 43 (P04415). Source: The application of a minicircle substrate in the study of the coordinated T4 DNA replication (PMID 14500718).
  DNA + Deoxynucleoside triphosphate => Diphosphate + DNA; pH 7.5, 37 °C; concentration(DNA) 1e-07 M, Vmax 1.8e-12 mol/s, concentration(unknown compound) 2.4e-07 M, concentration(Deoxynucleoside triphosphate) 0 to 0.0001 M, Km(Deoxynucleoside triphosphate) 5.5e-08 M
  DNA + Deoxynucleoside triphosphate => Diphosphate + DNA; pH 7.5, 37 °C; Vmax 1.8e-12 mol/s, concentration(Deoxynucleoside triphosphate) 0 to 0.0001 M, concentration(unknown compound) 2.4e-07 M, Km(Deoxynucleoside triphosphate) 8.1e-08 M, concentration(DNA) 1e-07 M
Enterococcus faecalis: DNA-directed DNA polymerase (EC 2.7.7.7). Source: Inhibitors of DNA polymerase III as novel antimicrobial agents against gram-positive eubacteria (PMID 10428923).
  DNA + Deoxynucleoside triphosphate => Diphosphate + DNA; inhibited by 6-([3,4-Trimethylene]anilino)uracil; rate law Inhibition; 30 °C; Ki(6-([3,4-Trimethylene]anilino)uracil) 1.22e-06 M
  Deoxynucleoside triphosphate + DNA => DNA + Diphosphate; inhibited by 3-Methyl-6-([3,4-trimethylene]anilino)uracil; rate law Inhibition; 30 °C; Ki(3-Methyl-6-([3,4-trimethylene]anilino)uracil) 8.4e-07 M
  DNA + Deoxynucleoside triphosphate => DNA + Diphosphate; inhibited by 3-Ethyl-6-([3,4-trimethylene]anilino)uracil; rate law Inhibition; 30 °C; Ki(3-Ethyl-6-([3,4-trimethylene]anilino)uracil) 3.1e-07 M
  Deoxynucleoside triphosphate + DNA => DNA + Diphosphate; inhibited by 3-Allyl-6-([3,4-trimethylene]anilino)uracil; rate law Inhibition; 30 °C; Ki(3-Allyl-6-([3,4-trimethylene]anilino)uracil) 2.4e-07 M
  Deoxynucleoside triphosphate + DNA => DNA + Diphosphate; inhibited by 3-Butyl-6-([3,4-trimethylene]anilino)uracil; rate law Inhibition; 30 °C; Ki(3-Butyl-6-([3,4-trimethylene]anilino)uracil) 9e-08 M
  Deoxynucleoside triphosphate + DNA => Diphosphate + DNA; inhibited by 3-Hexyl-6-([3,4-trimethylene]anilino)uracil; rate law Inhibition; 30 °C; Ki(3-Hexyl-6-([3,4-trimethylene]anilino)uracil) 1.4e-07 M
  Deoxynucleoside triphosphate + DNA => DNA + Diphosphate; inhibited by 3-Benzyl-6-([3,4-trimethylene]anilino)uracil; rate law Inhibition; 30 °C; Ki(3-Benzyl-6-([3,4-trimethylene]anilino)uracil) 1.76e-05 M
  Deoxynucleoside triphosphate + DNA => DNA + Diphosphate; inhibited by 6-(3-Ethyl-4-methylanilino)uracil; rate law Inhibition; 30 °C; Ki(6-(3-Ethyl-4-methylanilino)uracil) 6.1e-07 M
  Deoxynucleoside triphosphate + DNA => Diphosphate + DNA; inhibited by 3-Ethyl-6-(3-ethyl-4-methylanilino)uracil; rate law Inhibition; 30 °C; Ki(3-Ethyl-6-(3-ethyl-4-methylanilino)uracil) 7e-08 M
  Deoxynucleoside triphosphate + DNA => Diphosphate + DNA; inhibited by 3-Allyl-6-(3-ethyl-4-methylanilino)uracil; rate law Inhibition; 30 °C; Ki(3-Allyl-6-(3-ethyl-4-methylanilino)uracil) 1.9e-07 M
  Deoxynucleoside triphosphate + DNA => Diphosphate + DNA; inhibited by 3-Hydroxyethyl-6-(3-ethyl-4-methylanilino)uracil; rate law Inhibition; 30 °C; Ki(3-Hydroxyethyl-6-(3-ethyl-4-methylanilino)uracil) 4.8e-07 M
  DNA + Deoxynucleoside triphosphate => DNA + Diphosphate; inhibited by 3-Hydroxypropyl-6-(3-ethyl-4-methylanilino)uracil; rate law Inhibition; 30 °C; Ki(3-Hydroxypropyl-6-(3-ethyl-4-methylanilino)uracil) 6.1e-07 M
  Deoxynucleoside triphosphate + DNA => DNA + Diphosphate; inhibited by 3-Methoxypropyl-6-(3-ethyl-4-methylanilino)uracil; rate law Inhibition; 30 °C; Ki(3-Methoxypropyl-6-(3-ethyl-4-methylanilino)uracil) 4.2e-07 M
  Deoxynucleoside triphosphate + DNA => Diphosphate + DNA; inhibited by 3-Propyl-6-([3,4-trimethylene]anilino)uracil; rate law Inhibition; 30 °C; Ki(3-Propyl-6-([3,4-trimethylene]anilino)uracil) 2.2e-07 M
Staphylococcus aureus: DNA-directed DNA polymerase (EC 2.7.7.7). Source: Inhibitors of DNA polymerase III as novel antimicrobial agents against gram-positive eubacteria (PMID 10428923).
  Deoxynucleoside triphosphate + DNA => DNA + Diphosphate; inhibited by 6-([3,4-Trimethylene]anilino)uracil; rate law Inhibition; recombinant; 30 °C; Ki(6-([3,4-Trimethylene]anilino)uracil) 1.59e-06 M
  Deoxynucleoside triphosphate + DNA => Diphosphate + DNA; inhibited by 3-Methyl-6-([3,4-trimethylene]anilino)uracil; rate law Inhibition; recombinant; 30 °C; Ki(3-Methyl-6-([3,4-trimethylene]anilino)uracil) 1.22e-06 M
  DNA + Deoxynucleoside triphosphate => Diphosphate + DNA; inhibited by 3-Ethyl-6-([3,4-trimethylene]anilino)uracil; rate law Inhibition; recombinant; 30 °C; Ki(3-Ethyl-6-([3,4-trimethylene]anilino)uracil) 3.8e-07 M
  DNA + Deoxynucleoside triphosphate => DNA + Diphosphate; inhibited by 3-Allyl-6-([3,4-trimethylene]anilino)uracil; rate law Inhibition; recombinant; 30 °C; Ki(3-Allyl-6-([3,4-trimethylene]anilino)uracil) 5.4e-07 M
  DNA + Deoxynucleoside triphosphate => Diphosphate + DNA; inhibited by 3-Propyl-6-([3,4-trimethylene]anilino)uracil; rate law Inhibition; recombinant; 30 °C; Ki(3-Propyl-6-([3,4-trimethylene]anilino)uracil) 2e-07 M
  Deoxynucleoside triphosphate + DNA => DNA + Diphosphate; inhibited by 3-Butyl-6-([3,4-trimethylene]anilino)uracil; rate law Inhibition; recombinant; 30 °C; Ki(3-Butyl-6-([3,4-trimethylene]anilino)uracil) 1e-07 M
  Deoxynucleoside triphosphate + DNA => Diphosphate + DNA; inhibited by 3-Hexyl-6-([3,4-trimethylene]anilino)uracil; rate law Inhibition; recombinant; 30 °C; Ki(3-Hexyl-6-([3,4-trimethylene]anilino)uracil) 4.2e-07 M
  Deoxynucleoside triphosphate + DNA => Diphosphate + DNA; inhibited by 3-Benzyl-6-([3,4-trimethylene]anilino)uracil; rate law Inhibition; recombinant; 30 °C; Ki(3-Benzyl-6-([3,4-trimethylene]anilino)uracil) 3.61e-05 M
  Deoxynucleoside triphosphate + DNA => DNA + Diphosphate; inhibited by 6-(3-Ethyl-4-methylanilino)uracil; rate law Inhibition; recombinant; 30 °C; Ki(6-(3-Ethyl-4-methylanilino)uracil) 1.16e-06 M
  DNA + Deoxynucleoside triphosphate => DNA + Diphosphate; inhibited by 3-Ethyl-6-(3-ethyl-4-methylanilino)uracil; rate law Inhibition; recombinant; 30 °C; Ki(3-Ethyl-6-(3-ethyl-4-methylanilino)uracil) 2.2e-07 M
  Deoxynucleoside triphosphate + DNA => DNA + Diphosphate; inhibited by 3-Allyl-6-(3-ethyl-4-methylanilino)uracil; rate law Inhibition; recombinant; 30 °C; Ki(3-Allyl-6-(3-ethyl-4-methylanilino)uracil) 3.2e-07 M
  DNA + Deoxynucleoside triphosphate => Diphosphate + DNA; inhibited by 3-Hydroxyethyl-6-(3-ethyl-4-methylanilino)uracil; rate law Inhibition; recombinant; 30 °C; Ki(3-Hydroxyethyl-6-(3-ethyl-4-methylanilino)uracil) 2.48e-06 M
  DNA + Deoxynucleoside triphosphate => Diphosphate + DNA; inhibited by 3-Methoxyethyl-6-(3-ethyl-4-methylanilino)uracil; rate law Inhibition; recombinant; 30 °C; Ki(3-Methoxyethyl-6-(3-ethyl-4-methylanilino)uracil) 2.82e-06 M
  Deoxynucleoside triphosphate + DNA => Diphosphate + DNA; inhibited by 3-Methoxyethyl-6-(3-ethyl-4-methylanilino)uracil; rate law Inhibition; recombinant; 30 °C; Ki(3-Methoxyethyl-6-(3-ethyl-4-methylanilino)uracil) 4.6e-07 M
  DNA + Deoxynucleoside triphosphate => DNA + Diphosphate; inhibited by 3-Hydroxypropyl-6-(3-ethyl-4-methylanilino)uracil; rate law Inhibition; recombinant; 30 °C; Ki(3-Hydroxypropyl-6-(3-ethyl-4-methylanilino)uracil) 2.1e-06 M
  DNA + Deoxynucleoside triphosphate => Diphosphate + DNA; inhibited by 3-Methoxypropyl-6-(3-ethyl-4-methylanilino)uracil; rate law Inhibition; recombinant; 30 °C; Ki(3-Methoxypropyl-6-(3-ethyl-4-methylanilino)uracil) 1.27e-06 M